Organism: Xanthomonas campestris pv. campestris str. ATCC 33913
Source: CollecTF

Activated targets (6):
- XCC3521: site CGATGTGATCGGTGCGGCAATG at NC_003902.1:4194909-4194930, Beta-gal reporter assay, EMSA, Site directed mutagenesis, Visual sequence inspection, PMID 15955530; site TTCTGTGGGGACGATCACACCA at NC_003902.1:4194936-4194957, Beta-gal reporter assay, EMSA, Site directed mutagenesis, Visual sequence inspection, PMID 15955530
- XCC0644: site CGTGCACATCGACACA at NC_003902.1:768482-768497, Beta-gal reporter assay, EMSA, Visual sequence inspection, PMID 19601664
- XCC3315: site GGCGATCGGCATCACG at NC_003902.1:3932758-3932773, Beta-gal reporter assay, EMSA, PMID 23137357
- XCC3459: site CGTGGATCTGCGCACT at NC_003902.1:4118220-4118235, Beta-gal reporter assay, EMSA, Visual sequence inspection, PMID 18310017
- XCC2731: site TGAGCGGTCAGTCACA at NC_003902.1:3237953-3237968, Beta-gal reporter assay, EMSA, Visual sequence inspection, PMID 21237626
- XCC1294: site CGCGACGTGCTTCGCA at NC_003902.1:1514004-1514019, Beta-gal reporter assay, EMSA, qRT-PCR [RNA], Visual sequence inspection, PMID 22002465

Regulon: Clp regulon
Regulator gene: Q4UZF6
